One subsystem of Dikicioglu2018 - Genome-scale metabolic model of Saccharomyces cerevisiae including comprehensive iron metabolism network (BioModels MODEL1709260000), a genome-scale metabolic model of Saccharomyces cerevisiae S288C: 3 reactions and 5 genes.
The model assigns no subsystems; reactions are grouped by the KEGG pathway of their KEGG reaction, so a group may be only a fragment of its pathway.

1. 2-aminoadipate transaminase
   2-oxoadipic acid + L-glutamate <-> 2-oxoglutarate + L-2-aminoadipate  (cytoplasm)
   Genes: YER152C or ARO8 [YGL202W] or BNA3 [YJL060W]
   Evidence: PMID 10714900, 19342587

2. saccharopine dehydrogenase (NADP, L-glutamate forming)
   H+ + L-allysine + L-glutamate + NADPH -> H2O + L-saccharopine + NADP(+)  (cytoplasm)
   Genes: LYS9 [YNR050C]
   Evidence: PMID 3123231

3. saccharopine dehydrogenase (NAD, L-lysine forming)
   H2O + L-saccharopine + NAD -> 2-oxoglutarate + H+ + L-lysine + NADH  (cytoplasm)
   Genes: LYS1 [YIR034C]
   Evidence: PMID 3928261

Genes: YER152C, ARO8, BNA3, LYS1, LYS9

Subsystem: Lysine degradation